# Ferric reductase transmembrane component 4 (FRE4, YNR060W, UniProt P53746); also called Ferric-chelate reductase 4

Organism: Saccharomyces cerevisiae S288C
EC: 1.16.1.9
Location: Cell membrane; Multi-pass membrane protein (Probable)
General function: Involved in oxidoreductase activity
Specific function: Siderophore-iron reductase responsible for reducing extracellular iron prior to import. Catalyzes the reductive uptake of Fe(3+) bound to dihydroxamate rhodotorulic acid. Fe(3+) is reduced to Fe(2+), which then dissociates from the siderophore and can be imported by the high-affinity Fe(2+) transport complex in the plasma membrane

## Metabolites
Iron(3+); Iron(2+); NADPH; NADP

## Gene Ontology
Component: cell part; membrane part; intrinsic to membrane; integral to membrane
Function: nucleoside binding; purine nucleoside binding; adenyl nucleotide binding; FAD or FADH2 binding; ion binding; cation binding; metal ion binding; transition metal ion binding; iron ion binding; catalytic activity; oxidoreductase activity; electron carrier activity; binding
Process: metabolic process; oxidation reduction

## References
PMID 9169873, PMID 9726978, PMID 10341420, PMID 11120744, PMID 17563356